Curated chemical-gene interactions, Comparative Toxicogenomics Database
Organism: Danio rerio

The compound results in increased activity of protein:
- gpt (PMID 37390955)

Effects on cell and tissue processes:
- the compound results in increased lipid droplet formation, in Liver (PMID 37390955)
- the compound results in increased vacuole organization, in Hepatocytes (PMID 37390955)

Compound: lasiocarpine (MeSH C005136)
